Regulon: GntR2 regulon
Organism: Lactobacillus fermentum IFO 3956
Source: RegPrecise 3
Regulator type: Transcription factor
Size: 3 genes in 1 operons
Method: comparative genomics reconstruction; positions are relative to the first gene's start codon
Biological process: Gluconate utilization
Effector: Gluconate
Regulator family: LacI
Regulator locus tag: LAF_1049
Regulog: GntR2 - Lactobacillaceae

Regulated operons:
- gntK-gntP-gntR2. Site: TGGTGTATCGATAAACCA at -60 (score 6.5). Genes: gntK (LAF_1047): Gluconokinase (EC 2.7.1.12); gntP (LAF_1048): Gluconate permease; gntR2 (LAF_1049): Predicted gluconate utilization transcriptional regulator GntR2, LacI family.
